2-carboxy-L-threo-pentonate (cpd24090) in ModelSEED biochemistry

formula C6H8O8, charge -2, mass 210.0; SMILES O=C([O-])C(O)(C(=O)[O-])[C@H](O)[C@@H](O)CO; InChIKey CQIRJDZGDXTXKF-STHAYSLISA-L

Synonyms: 2-carboxy-L-lyxonate; 2-carboxy-L-xylonate; 2-hydroxy-2-(1,2,3-trihydroxypropyl)propanedioate; 2-hydroxy-2-[(1R,2S)-1,2,3-trihydroxypropyl]propanedioate

MetaCyc CPD-13912; ChEBI 149765

Formed in:
- H2O + 2-carboxy-L-xylonolactone => H+ + 2-carboxy-L-threo-pentonate (rxn23219)
Consumed in:
- H+ + 2-carboxy-L-threo-pentonate => CO2 + D-Xylonate (rxn55632)